A compound

Properties
Formula: C4H9NO2
Exact mass: 103.0633
Mol weight: 103.12

Reactions
this compound + H2O + Oxygen <=> Glyoxylate + Ethylamine + Hydrogen peroxide (R05863, EC 1.4.3.19)
Monoethylglycinexylidide + H2O <=> 2,6-Dimethylaniline + this compound (R08295, EC 3.1.1.1)

Name of this compound: N-Ethylglycine
KEGG compound C11735

Cross-references
PubChem: 13900
PDB-CCD: 2JC[PDBj]
NIKKAJI: J134.751I
